Organism: Homo sapiens

Subunits:
DNA replication licensing factor MCM2 (MCM2, UniProt P49736), EC 3.6.4.12. Acts as component of the MCM2-7 complex (MCM complex) which is the putative replicative helicase essential for 'once per cell cycle' DNA replication initiation and elongation in eukaryotic cells. The active ATPase sites in the MCM2-7 ring are formed through the interaction surfaces of two neighboring subunits such that a critical structure of a conserved arginine finger motif is provided in trans relative to the ATP-binding site of the Walker A box of the adjacent subunit. The six ATPase active sites, however, are likely to contribute differentially to the complex helicase activity. Required for the entry in S phase and for cell division.
DNA replication licensing factor MCM4 (MCM4, UniProt P33991), EC 3.6.4.12. Acts as component of the MCM2-7 complex (MCM complex) which is the putative replicative helicase essential for 'once per cell cycle' DNA replication initiation and elongation in eukaryotic cells. The active ATPase sites in the MCM2-7 ring are formed through the interaction surfaces of two neighboring subunits such that a critical structure of a conserved arginine finger motif is provided in trans relative to the ATP-binding site of the Walker A box of the adjacent subunit. The six ATPase active sites, however, are likely to contribute differentially to the complex helicase activity.
DNA replication licensing factor MCM6 (MCM6, UniProt Q14566), EC 3.6.4.12. Acts as component of the MCM2-7 complex (MCM complex) which is the putative replicative helicase essential for 'once per cell cycle' DNA replication initiation and elongation in eukaryotic cells. The active ATPase sites in the MCM2-7 ring are formed through the interaction surfaces of two neighboring subunits such that a critical structure of a conserved arginine finger motif is provided in trans relative to the ATP-binding site of the Walker A box of the adjacent subunit. The six ATPase active sites, however, are likely to contribute differentially to the complex helicase activity.
DNA replication licensing factor MCM7 (MCM7, UniProt P33993), EC 3.6.4.12. Acts as component of the MCM2-7 complex (MCM complex) which is the putative replicative helicase essential for 'once per cell cycle' DNA replication initiation and elongation in eukaryotic cells. The active ATPase sites in the MCM2-7 ring are formed through the interaction surfaces of two neighboring subunits such that a critical structure of a conserved arginine finger motif is provided in trans relative to the ATP-binding site of the Walker A box of the adjacent subunit. The six ATPase active sites, however, are likely to contribute differentially to the complex helicase activity. Required for S-phase checkpoint activation upon UV-induced damage.

Enzyme or complex: MCM2-MCM4-MCM6-MCM7 complex